Reaction: 1-octadec-9-enoyl-sn-glycerol 3-phosphate (MNXM145555) + Cis-octadec-9-enoyl-[acyl-carrier protein] (n-C18 1) (MNXM147065) = 1,2-dioctadec-9-enoyl-sn-glycerol 3-phosphate (MNXM147355) + acyl carrier protein
Not balanced or not checked.
Compounds:
- 1-octadec-9-enoyl-sn-glycerol 3-phosphate (MNXM145555; biggM:1odec9eg3p)
- Cis-octadec-9-enoyl-[acyl-carrier protein] (n-C18 1) (MNXM147065; biggM:octe_9_ACP)
- 1,2-dioctadec-9-enoyl-sn-glycerol 3-phosphate (MNXM147355; biggM:pa181_9)
- acyl carrier protein (named as in the source reaction)

The same reaction in each source database:
- BiGG: Acyl carrier protein + 1,2-dioctadec-9-enoyl-sn-glycerol 3-phosphate = 1-octadec-9-enoyl-sn-glycerol 3-phosphate + Cis-octadec-9-enoyl-[acyl-carrier protein] (n-C18 1)

Names: 1-octadec-enoyl-sn-glycerol 3-phosphate O-acyltransferase (n-C18 1)

Source identifiers: BiGG AGPAT181_9
MetaNetX MNXR95574
